Regulon: MYB86 regulon
Species: Arabidopsis thaliana
Database: AGRIS AtRegNet
Regulator gene: AT5G26660, myb domain protein 86

Targets (3):
- 4CL1 (AT1G51680), 4-coumarate:CoA ligase 1: direct, Taylor-Teeples et al. 2014, PMID 25533953
- C4H (AT2G30490), cinnamate-4-hydroxylase: direct, Taylor-Teeples et al. 2014, PMID 25533953
- HCT (AT5G48930), hydroxycinnamoyl-CoA shikimate/quinate hydroxycinnamoyl transferase: direct, Taylor-Teeples et al. 2014, PMID 25533953
